# 1-acylglycerol-3-phosphate O-acyltransferase
EC 2.3.1.51
Class: Transferases > Acyltransferases > Transferring groups other than aminoacyl groups
Systematic name: acyl-CoA:1-acyl-sn-glycerol-3-phosphate 2-O-acyltransferase
Also called: 1-acyl-sn-glycero-3-phosphate acyltransferase; 1-acyl-sn-glycerol 3-phosphate acyltransferase; 1-acylglycero-3-phosphate acyltransferase; 1-acylglycerolphosphate acyltransferase; 1-acylglycerophosphate acyltransferase; lysophosphatidic acid-acyltransferase

Reaction:
  acyl-CoA + 1-acyl-sn-glycerol 3-phosphate = CoA + 1,2-diacyl-sn-glycerol 3-phosphate

Reactions in KEGG:
  Acyl-[acyl-carrier protein] + 1-Acyl-sn-glycerol 3-phosphate <=> Acyl-carrier protein + Phosphatidate (R09381)
  Phosphatidate + CoA <=> 1-Acyl-sn-glycerol 3-phosphate + Acyl-CoA (R02241)
  2,3-Dehydroacyl-CoA + 1-Acyl-sn-glycerol 3-phosphate <=> CoA + Phosphatidate (R02760)

Substrates:
  acyl-CoA; 1-acyl-sn-glycerol 3-phosphate

Products:
  CoA; 1,2-diacyl-sn-glycerol 3-phosphate

Pathways:
  Glycerolipid metabolism (map00561)
  Glycerophospholipid metabolism (map00564)
  Metabolic pathways (map01100)
  Biosynthesis of secondary metabolites (map01110)

Comment:
  Acyl-[acyl-carrier protein] can also act as an acyl donor. The animal enzyme is specific for the transfer of unsaturated fatty acyl groups.

Orthologs:
  lysophosphatidic acid acyltransferase / lysophosphatidylinositol acyltransferase (AGPAT3_4, K13523): human AGPAT3, AGPAT4; Arabidopsis LPAT3, LPAT2
  lysophospholipid acyltransferase 1/2 (MBOAT1_2, K13517): human MBOAT2, MBOAT1
  abhydrolase domain-containing protein 5 (ABHD5, CGI-58, K13699): human ABHD5
  TAG lipase / steryl ester hydrolase / phospholipase A2 / LPA acyltransferase (TGL4, K14674): budding yeast TGL4, TGL5; Arabidopsis SDP1-LIKE, SDP1
  1-acylglycerol-3-phosphate O-acyltransferase (LOA1, K22831): budding yeast LOA1
  putative phosphoserine phosphatase / 1-acylglycerol-3-phosphate O-acyltransferase (serB-plsC, K15781)
  lysophosphatidate acyltransferase (AGPAT1_2, K13509): human AGPAT1, AGPAT2; budding yeast SLC1
  1-acyl-sn-glycerol-3-phosphate acyltransferase (plsC, K00655): Arabidopsis ATS2; E. coli plsC
  lysophospholipid acyltransferase (LPT1, ALE1, K13519): budding yeast ALE1; Arabidopsis LPLAT1, LPLAT2
  lysophosphatidiate acyltransferase (AGPAT5, K19007): human AGPAT5
  lysocardiolipin and lysophospholipid acyltransferase (LCLAT1, AGPAT8, K13513): human LCLAT1; Arabidopsis LPAT4, LPAT5

History:
  EC 2.3.1.51 created 1976, modified 1990

References:
  Frentzen M et al. Specificities and selectivities of glycerol-3-phosphate acyltransferase and monoacylglycerol-3-phosphate acyltransferase from pea and spinach chloroplasts. Eur J Biochem 129:629-36 (1983) PMID:6825679
  Hill EE and Lands WE. Incorporation of long-chain and polyunsaturated acids into phosphatidate and phosphatidylcholine. Biochim Biophys Acta 152:645-8 (1968) PMID:5661029
  Yamashita S et al. Acyl-donor specificities of partially purified 1-acylglycerophosphate acyltransferase, 2-acylglycerophosphate acyltransferase and 1-acylglycerophosphorylcholine acyltransferase from rat-liver microsomes. Eur J Biochem 38:25-31 (1973) PMID:4774123
